Candidate Homo sapiens genes, from OCR of the figure and alias matching: SIRT1, FAS, ELOVL6, PPARA, TG
Candidate Mus musculus genes, from OCR of the figure and alias matching: Sirt1, Fas, Elovl6, Scd1, Ppara, Tg

Caption: Fatty liver diseases are initiated by aberrant hepatic lipid metabolism, and sirtuin 1 (SIRT1) activation plays beneficial effect against the process through inhibiting de novo lipogenesis and increasing fatty acid β-oxidation. Liver steatosis is the initial stage of fatty liver diseases, which is characterized by excessive triglyceride (TG) deposition as lipid droplets in the liver. Lipid metabolism is tightly linked with dietary fat, calorie and alcohol intake, which could be subsequently digested and convert to circulating TG-rich chylomicrons, free fatty acid (FFA), glucose, insulin and so on. Circulating TG-rich chylomicrons and free fatty acid (FFA) could be uptaken by liver through transmembrane proteins. High levels of circulating glucose and insulin could stimulate de novo lipogenesis activating transcription factors carbohydrate response element binding protein (ChREBP) and sterol regulatory element binding protein-1c (SREBP-1c), followed by activating their downstream lipogenic enzymes including fatty acid synthase (FAS), acetyl-CoA carboxylase 1 (ACC1), stearoyl-CoA desaturase-1 (SCD1) and elongase of long chain fatty acids family 6 (ELOVL6) to synthesize FFA and TG in the liver. In order to maintain lipid homeostasis, there are also two removal pathways for acquired FFA and TG, including metabolizing FFA through fatty acid β-oxidation in mitochondria via peroxisome proliferator-activated receptor alpha (PPARα) / peroxisome proliferator-activated receptor-gamma co-activator 1 alpha (PGC-1α) signaling, and secreting TG into blood circulation as the form of very low-density lipoprotein (VLDL). Under high-fat diet, high-calorie diet and/or heavy alcohol intake condition, excessive lipid acquisition usually is stimulated through increasing lipid uptake and/or lipogenesis, meanwhile lipid removal pathway could also be impaired by decreasing fatty acid β-oxidation and/or VLDL secretion. Together, the imbalance of hepatic TG/fatty acids flux acquisition and removal consequently cause steatosis in the liver. During the process, SIRT1 activation shows beneficial effect through inhibiting lipogenesis by deacetylating SREBP-1c and ChREBP to block their downstream lipogenic genes, and increasing fatty acid β-oxidation via deacetylating PPARα/PGC-1α, thus rebalances the hepatic lipid hemostasis.
Paper: Emerging roles of SIRT1 in fatty liver diseases. Ren-Bo Ding, et al. Int J Biol Sci. 2017;13(7):852-867. PMC5555103, F1
Pathway figure: Fatty liver diseases are initiated by aberrant hepatic lipid metabolism, and sirtuin 1 (SIRT1) activation plays beneficial effect against the process through inhibiting de novo lipogenesis and increasing fatty acid Beta-oxidation
